Glycerol uptake facilitator protein (glpF, PA3581); also called Aquaglyceroporin

Organism: Pseudomonas aeruginosa PAO1
Location: Cell inner membrane; Multi-pass membrane protein
General function: Involved in transporter activity
Specific function: Transporter of glycerol across the cytoplasmic membrane, with limited permeability to water and small uncharged compounds such as polyols

Reactions
glycerol[periplasm] => glycerol[cytosol]

Metabolites
D-Glyceraldehyde; Glycerol; Urea

Gene Ontology
Component: cell part; integral to membrane; intrinsic to membrane; membrane; membrane part
Function: transporter activity
Process: establishment of localization; transmembrane transport; transport